FMN regulon
Streptococcus pyogenes M1 GAS, RegPrecise 3

Biological process: Riboflavin biosynthesis
Effector: Flavin mononucleotide
Regulator family: RF00050
Regulog: FMN - Streptococcaceae
Regulator type: RNA regulatory element
Size: 2 genes in 1 operons
Method: comparative genomics reconstruction; positions are relative to the first gene's start codon

Regulated operons:
- ribU-SP_0489. Element: AGTGTCTTCAGGGCA... at -201 (score 114.4). Genes: ribU (SPy0373): Substrate-specific component RibU of riboflavin ECF transporter; SP_0489 (SPy0374): Membrane-associated phospholipid phosphatase.
